L-glutamate degradation VI (to pyruvate) (MetaCyc pathway)

4 reactions in ModelSEED biochemistry, ordered through shared intermediates.

1. L-threo-3-Methylaspartate <=> L-Glutamate
  L-threo-3-Methylaspartate carboxy-aminomethylmutase, rxn00195; EC 5.4.99.1; dG'0 -1.4 +/- 0.0 kcal/mol (openTECR)
2. S-Citramalate <=> Pyruvate + Acetate
  (2S)-2-hydroxy-2-methylbutanedioate pyruvate-lyase (acetate-forming), rxn00234; EC 4.1.3.22; dG'0 0.9 +/- 0.9 kcal/mol (openTECR)
3. S-Citramalate <=> H2O + Mesaconate
  (S)-2-Methylmalate hydro-lyase, rxn02622; EC 4.2.1.34; dG'0 1.0 +/- 0.0 kcal/mol (openTECR)
4. L-threo-3-Methylaspartate <=> NH3 + Mesaconate
  L-threo-3-Methylaspartate ammonia-lyase, rxn02625; EC 4.3.1.2; dG'0 0.8 +/- 0.1 kcal/mol (openTECR)

Classes: Fermentation to Propanoate; Fermentation to Butanoate; L-glutamate Degradation; Fermentation to Short-Chain Fatty Acids; ; Proteinogenic Amino Acid Degradation; Amino Acid Degradation; Generation of Precursor Metabolite and Energy; Degradation/Utilization/Assimilation

Contained in: L-glutamate degradation VIII (to propanoate); L-glutamate degradation VII (to butanoate)